EC 1.1.5.9: glucose 1-dehydrogenase (FAD, quinone)

Reaction catalysed:
- a quinone + D-glucose = D-glucono-1,5-lactone + a quinol
Other names: FAD-dependent glucose dehydrogenase; glucose dehydrogenase (Aspergillus)
Comments:
- 2,6-dichloroindophenol can act as acceptor. cf. EC 1.1.5.2.
- Formerly EC 1.1.99.10.
Class: Oxidoreductases (EC 1.-.-.-) > Acting on the CH-OH group of donors (EC 1.1.-.-) > With a quinone or similar compound as acceptor (EC 1.1.5.-)
Rhea reactions: a quinone + D-glucose = D-glucono-1,5-lactone + a quinol (RHEA:47372)
Cofactors recorded on its proteins: FAD (2)

Swiss-Prot proteins (2 in 2 organisms):
- Drosophila melanogaster (Fruit fly): Gld (P18173)
- Drosophila pseudoobscura pseudoobscura (Fruit fly): Gld (P18172)
